Disease: glioblastoma
Organism: Homo sapiens
Source: PhosphoSitePlus disease-associated sites

Proteins with increased modification (5):
- TRIM9 (tripartite motif containing 9): S76-p increased (stability of TRIM9s-MKK6-p38 complex, and it maintains the high activation state of p38 signaling to suppress glioblastoma progression); S80-p increased (stability of TRIM9s-MKK6-p38 complex, and it maintains the high activation state of p38 signaling to suppress glioblastoma progression); PMID 29669288
- STAT3 (signal transducer and activator of transcription 3): Y705-p increased (Y705 phosphorylation is a prognostic factor for survival (patients with higher levels had shorter overall survival than those with lower levels)); PMID 20455003
- ATG4B (autophagy related 4B cysteine peptidase): S383-p increased; PMID 29232556
- AXL (AXL receptor tyrosine kinase): Y779-p increased (significantly shorter overall survival); Y698-p increased (significantly shorter overall survival); PMID 28881571
- CTNNB1 (catenin beta 1): Y333-p increased; PMID 22056988
